KCNJ8 (Homo sapiens): relations recorded in HumanCyc
The pairs below are inferred automatically from reactions and complexes. Any citations are for those, not for the pair itself.

KCNJ8 catalyses a step that follows the step catalysed by SLC24A1.
KCNJ8 catalyses a step that precedes the step catalysed by SLC24A1.
KCNJ8 controls transport of the chemical potassium(1+) [PMID 9023774, 9230439, 9452476, 9831708, 10025409, 10219239 and 51 more].